LINC01096 (Homo sapiens): relations recorded in Comparative Toxicogenomics Database

LINC01096 is affected by aflatoxin B1 [PMID 27153756]; benzo[a]pyrene [PMID 27901495]; bisphenol A [PMID 31601247]; butanal [PMID 26079696]; fulvestrant [PMID 31601247]; methylparaben [PMID 31745603]; pentanal [PMID 26079696].